Pindolol
Macaca fuscata, Comparative Toxicogenomics Database, MeSH D010869

Effects on cell and tissue processes:
- [Pindolol results in increased vasoconstriction] which affects monoatomic ion transport, in Coronary Vessels (PMID 2842532)
- Diltiazem inhibits the reaction [Pindolol results in increased vasoconstriction], in Coronary Vessels (PMID 2842532)
- Methysergide inhibits the reaction [Pindolol results in increased vasoconstriction], in Coronary Vessels (PMID 2842532)
- Phentolamine inhibits the reaction [Pindolol results in increased vasoconstriction], in Coronary Vessels (PMID 2842532)
- Pindolol results in increased vasoconstriction, in Coronary Vessels (PMID 2842532)
